S-(2-Methylbutanoyl)-dihydrolipoamide (cpd03045) in ModelSEED biochemistry

formula C13H25NO2S2, charge 0, mass 291.0; SMILES CCC(C)C(=O)SCCC(S)CCCCC(N)=O; InChIKey UFNCWFSSEGPJNL-UHFFFAOYSA-N

Synonyms: S-(2-methylbutyryl)dihydrolipoamide

KEGG C05118; MetaCyc CPD-941; BiGG 2mbdhl

Formed in:
- Dihydrolipoamide + 2-Methylbutyryl-CoA <=> CoA + S-(2-Methylbutanoyl)-dihydrolipoamide (rxn02271, EC 2.3.1.168)
- H+ + Lipoamide + 3MOP <=> CO2 + S-(2-Methylbutanoyl)-dihydrolipoamide (rxn02950)
- H+ + Lipoamide + 3-Methyl-2-oxopentanoate <=> CO2 + S-(2-Methylbutanoyl)-dihydrolipoamide (rxn31250, EC 1.2.4.4)
- Lipoamide + 2-Methyl-1-hydroxybutyl-TPP <=> TPP + S-(2-Methylbutanoyl)-dihydrolipoamide (rxn35550)